# HMX1 (H6 family homeobox 1)

Organism: Homo sapiens
Source: CollecTRI2
Regulator class: DNA-binding transcription factor
Content: signed links from curated resources and from text mining of abstracts (ExTRI2); counts in brackets are statements of an increase or a decrease

Activated targets (2):
- NTRK1 (neurotrophic receptor tyrosine kinase 1): ExTRI2, NTNU Curated (2 up, 0 down); PMID 23591430
- TH (tyrosine hydroxylase): ExTRI2, NTNU Curated (2 up, 0 down); PMID 23591430

Repressed targets (5):
- PTPRO (protein tyrosine phosphatase receptor type O): ExTRI2; PMID 23946633
- RET (ret proto-oncogene): ExTRI2; PMID 23591430
- SEMA3F (semaphorin 3F): ExTRI2; PMID 23946633
- SGCG (sarcoglycan gamma): ExTRI2; PMID 23946633
- TLX3 (T cell leukemia homeobox 3): ExTRI2; PMID 23591430

Targets with no sign in the literature, given a negative sign by the database's default rules (2):
- TSHZ2 (teashirt zinc finger homeobox 2): ExTRI2; PMID 23946633
- SLC6A9 (solute carrier family 6 member 9): ExTRI2; PMID 23946633
